MNXR179302: APIGNAR-RXN

Reaction: (2S)-naringenin = apigenin
Not balanced or not checked.

The same reaction in each source database:
- KEGG R13066: Apigenin <=> Naringenin
- ModelSEED rxn30613 (APIGNAR-RXN; reac_184): 3 H+ + Apigenin = Naringenin
